Diagram of canonical tight junction signaling pathway
Large-scale phosphotyrosine proteomic profiling of rat renal collecting duct epithelium reveals predominance of proteins involved in cell polarity determination. Boyang Zhao, et al. Am J Physiol Cell Physiol. 2012 Jan 1;302(1):C27-C45. PMC3328908, F9

Diagram of canonical tight junction signaling pathway. Enriched phosphotyrosine proteins are shown in gray. Analysis and visualization using IPA (see methods).

Candidate Homo sapiens genes, from OCR of the figure and alias matching: TAM, SNAR-E, MUPP, GER, CASK, AN, CA1, PTEN, MAG
